ppih (ZFIN:ZDB-GENE-040625-127)
GO-CAM causal activity model. Organism: Danio rerio.

Annotated activities:
- ppih acts causally upstream of or within angiogenesis [mutant phenotype: PMID 19389629]